Polycomb repressive complex 1 (PRC1, hPRC-H, YY1)
Homo sapiens, CORUM

Polycomb repressive complexes are required to maintain the transcriptionally repressive state of many genes, including Hox genes, throughout development. PcG PRC1 complex acts via chromatin remodeling and modification of histones. hPRC-H apparently represents not a single complex but rather a mixture of highly related complexes, here exemplified by the Hi-Trap S eluate. The identified beta-tubulin may be a contaminant, it needs more characterization. Since the authors did not specify HSP70, we used isoform HSPA1A

Functions: nucleus; DNA topological change; protein methylation; protein hydroxylation; RNA biosynthetic process; negative regulation of DNA-templated transcription; chromosome organization
Cell line: HeLa cells
Purification: affinity chromatography technology; western blot
Reference: PMID 12167701

Subunits (13):
- PHC3 (polyhomeotic homolog 3): Polyhomeotic-like protein 3
- SCMH1 (Scm polycomb group protein homolog 1): Polycomb protein SCMH1
- CBX4 (chromobox 4): E3 SUMO-protein ligase CBX4
- CBX8 (chromobox 8): Chromobox protein homolog 8
- CBX2 (chromobox 2): Chromobox protein homolog 2
- PHC2 (polyhomeotic homolog 2): Polyhomeotic-like protein 2
- RNF2 (ring finger protein 2): E3 ubiquitin-protein ligase RING2
- YY1 (YY1 transcription factor): Transcriptional repressor protein YY1
- BMI1 (BMI1 proto-oncogene, polycomb ring finger): Polycomb complex protein BMI-1
- HSPA1A (heat shock protein family A (Hsp70) member 1A): Heat shock 70 kDa protein 1A
- RING1 (ring finger protein 1): E3 ubiquitin-protein ligase RING1
- PHC1 (polyhomeotic homolog 1): Polyhomeotic-like protein 1
- SMARCA5 (SNF2 related chromatin remodeling ATPase 5): SWI/SNF-related matrix-associated actin-dependent regulator of chromatin subfamily A member 5
